FGF downstream multiple signaling pathways
FGF-Mediated Axon Guidance: Role of Downstream Signaling Pathways in Cytoskeletal Control. Jiyuan Li, et al. Cells. 2025 Jun;14(11). PMC12153588, F10

Schematic representation of the FGF downstream multiple signaling pathways. Signaling cascades are initiated by FGF binding to the FGFR on the cell membrane. Key pathways include PLC-γ, which cleaves PIP2 to IP3 and DAG, triggering calcium-related and PKC-MAPK signaling; the JAK-STAT pathway for gene regulation; the Ras-MAPK pathway for protein phosphorylation; and the PI3K-AKT pathway. These pathways interact and regulate downstream cytoskeleton regulatory protein targets, such as Neurofilament, RhoA-related proteins, MAP-4, Tau, etc. Red arrows: the sequence of signals activation

Possible Homo sapiens genes, matched automatically to the figure's text: GRB2, RHOA, MAP4, LIMK2, LIMK1
